MNXR152895: N-Acetyl-D-glucosamine(anhydrous)N-Acetylmuramyl-tripeptide beta -1,4-N-acetylglucosaminidase

Reaction: N-acetyl-D-glucosamine + 1,6-anhydrous-N-Acetylmuramyl-tripeptide = N-Acetyl-D-glucosamine(anhydrous)N-Acetylmuramyl-tripeptide + H2O
Mass and charge balanced.

The same reaction in each source database:
- BiGG AGM3PH (N-Acetyl-D-glucosamine(anhydrous)N-Acetylmuramyl-tripeptide beta -1,4-N-acetylglucosaminidase): N-Acetyl-D-glucosamine + 1,6-anhydrous-N-Acetylmuramyl-tripeptide = N-Acetyl-D-glucosamine(anhydrous)N-Acetylmuramyl-tripeptide + H2O H2O
